Caption: Proposed model for the function of RISBZ1 in grain filling and ER stress signaling.Under normal conditions, RISBZ1 primarily activates genes involved in starch and storage protein synthesis. Under ER stress, bZIP50 and bZIP60 translocate from the ER to the nucleus and activate the UPR signaling pathway. In the nucleus, RISBZ1 interacts with bZIP50 and bZIP60 to inhibit their DNA-binding activity, thereby suppressing the expression of UPR-related genes. This interaction also represses RISBZ1-mediated transcription of starch and storage protein synthesis genes. Thus, RISBZ1 alleviates ER stress at the cost of reduced dry-matter accumulation, maintaining a balance between grain filling and adaptation to environmental stress
Paper: The bZIP transcription factor RISBZ1 balances grain filling and ER stress response in rice grains. Qi Sun, et al. Plant Commun. 2025 Sep 08;6(9). PMC12447448, F7
Pathway figure: The function of RISBZ1 in grain filling and ER stress signaling
